Curated chemical-gene interactions, Comparative Toxicogenomics Database
Organism: Helicoverpa armigera

Effects on cell and tissue processes:
- [[Chlorpyrifos co-treated with the compound co-treated with cypermethrin] results in increased positive regulation of transferase activity] which results in increased glutathione transferase activity, in Tissues (PMID 28923727)
- [Chlorpyrifos co-treated with the compound co-treated with cypermethrin] results in increased positive regulation of transferase activity, in Tissues (PMID 28923727)

Compound: Dichlorvos (MeSH D004006)
